Organism: Pasteurellales
Source: RegPrecise 3
Regulator type: Transcription factor
Regulation mode: repressor
Genomes: Mannheimia succiniciproducens MBEL55E (3 genes); Actinobacillus succinogenes 130Z (3 genes); Aggregatibacter aphrophilus NJ8700 (3 genes)
Most common sites: GCTGAAACGTTTTATC, GCTGAAACGTGACAAT, GCTGAAACGTTTCAAA

Regulated gene orthologs, most conserved first:
- manX (PTS system, mannose-specific IIA component (EC 2.7.1.69) / PTS system, mannose-specific IIB component (EC 2.7.1.69)): 3 of 3 genomes (MS2379, Asuc_0286, NT05HA_1667)
- manY (PTS system, mannose-specific IIC component (EC 2.7.1.69)): 3 of 3 genomes (MS2378, Asuc_0287, NT05HA_1668)
- manZ (PTS system, mannose-specific IID component (EC 2.7.1.69)): 3 of 3 genomes (MS2377, Asuc_0288, NT05HA_1669)

Regulog: FruR - Pasteurellales
Biological process: Fructose utilization
Effector: Fructose-1-phosphate; Fructose-1,6-diphosphate
Regulator family: LacI
